3-hexanone (cpd23785) in ModelSEED biochemistry

formula C6H12O, charge 0, mass 100.0; SMILES CCCC(=O)CC; InChIKey PFCHFHIRKBAQGU-UHFFFAOYSA-N

Synonyms: 3-Oxohexane; 3-oxohexane; Ethyl n-propyl ketone; Ethyl propyl ketone; ethyl propyl ketone; hexan-3-one

MetaCyc CPD-13223; ChEBI 89891

Formed in:
- NADPH + H+ + (E)-2-hexen-4-one => NADP + 3-hexanone (rxn22757, EC 1.3.1.-)
Consumed in:
- NADPH + O2 + H+ + 3-hexanone => H2O + NADP + ethyl butanoate (rxn53773)
- NADPH + O2 + H+ + 3-hexanone => H2O + NADP + propyl propanoate (rxn53774)